Left side:
- D-galactono-1,5-lactone: CHEBI:15945; formula C6H10O6, charge 0; SMILES O=C1O[C@H](CO)[C@H](O)[C@H](O)[C@H]1O
- H2O [water]: CHEBI:15377; formula H2O, charge 0; SMILES O
Right side:
- D-galactonate: CHEBI:12931; formula C6H11O7, charge -1; SMILES O=C([O-])[C@H](O)[C@@H](O)[C@@H](O)[C@H](O)CO
- H(+) [hydron]: CHEBI:15378; formula H, charge 1; SMILES [H+]
Reaction SMILES (left to right): O=C1O[C@H](CO)[C@H](O)[C@H](O)[C@H]1O.[H]O[H]>>O=C([O-])[C@H](O)[C@@H](O)[C@@H](O)[C@H](O)CO.[H+]
Status: approved, chemically balanced.

Literature: PMID:11179980

These participants make up RHEA:59308: D-galactono-1,5-lactone + H2O = D-galactonate + H(+)
Cross-references: KEGG R10604
Comment: This reaction can occur spontaneously.
